Diseases associated with N-glycosylation of proteins

Organism: Homo sapiens
Source: Reactome R-HSA-3781860

Congenital disorders of glycosylation (CDGs) are a group of autosomal recessive disorders caused by enzymatic defects in the synthesis and processing of asparagine (N)-linked glycans or oligosaccharides on glycoproteins. These glycoconjugates play critical roles in processes such as metabolism, cell recognition and adhesion, cell migration, protease resistance, host defense, and antigenicity. CDGs are divided into 2 main groups: type I CDGs comprise defects in the assembly of the dolichol lipid-linked oligosaccharide (LLO) chain and its transfer to the nascent protein, whereas type II CDGs comprise defects in the trimming and processing of protein-bound glycans (Marquardt & Denecke 2003, Grunewald et al. 2002, Hennet 2012, Cylwik et al. 2013).
Evidence (PubMed): 23730680, 22343051, 12756558, 12409504

Parent pathway: Diseases of glycosylation
Sub-pathways:
- Defective ALG1 causes CDG-1k
- Defective ALG12 causes CDG-1g
- Defective MGAT2 causes CDG-2a
- Defective ALG14 causes ALG14-CMS
- Defective MPDU1 causes CDG-1f
- Defective ALG3 causes CDG-1d
- Defective MOGS causes CDG-2b
- Defective ALG2 causes CDG-1i
- Defective ALG6 causes CDG-1c
- Defective MAN1B1 causes MRT15
- Defective ALG11 causes CDG-1p
- Defective RFT1 causes CDG-1n
- Defective DPAGT1 causes CDG-1j, CMSTA2
- Defective B4GALT1 causes CDG-2d
- Defective NEU1 causes sialidosis
- Defective ALG8 causes CDG-1h
- Defective ALG9 causes CDG-1l

Members (sub-pathways included) (20): ALG1, ALG11, ALG12, ALG13, ALG14, ALG2, ALG3, ALG6, ALG8, ALG9, B4GALT1, CTSA, DPAGT1, GLB1, MAN1B1, MGAT2, MOGS, MPDU1, NEU1, RFT1